EC 2.3.2.2: gamma-glutamyltransferase (BRENDA) (part 13 of 15)
Reaction: a (5-L-glutamyl)-peptide + an amino acid = a peptide + a 5-L-glutamyl amino acid

Protein in Treponema denticola: strain ATCC 35405 [Chu 2003]
Natural substrates and products in Treponema denticola: (5-L-glutamyl)-peptide + acceptor + H+ -> peptide + 5-L-glutamyl amino acid [Chu 2003]; glutathione + an amino acid -> L-cysteinylglycine + a 5-L-glutamyl-amino acid (initial step of glutathione degradation) [Chu 2003]; purified recombinant enzyme added to Porphyromonas gingivalis results in H2S, ammonia and pyruvate release in this bacterium [Chu 2003]; L-Glu-4-nitroanilide competes with glutathione and inhibits production of H2S, ammonia and pyruvate [Chu 2003]
Substrates and products in Treponema denticola: (5-L-glutamyl)-peptide + acceptor + H+ -> peptide + 5-L-glutamyl amino acid (L-cysteine is no substrate) [Chu 2003]; 5-D-glutamyl-4-nitroanilide + acceptor -> 4-nitroaniline + 5-D-glutamyl-acceptor [Chu 2003]; glutathione + H2O -> L-cysteinylglycine + L-glutamate (hydrolase reaction, concurrent to (auto-)transpeptidation) [Chu 2003]
Activators (+) in Treponema denticola: 2-mercaptoethanol (activation) [Chu 2003]; dithiothreitol (activation) [Chu 2003]
Inhibitors (-) in Treponema denticola: not affected by benzamidine [Chu 2003]; Nalpha-4-tosyl-L-lysine chloromethyl ketone (inactivation) [Chu 2003]; PMSF (no effect) [Chu 2003]; Pronase (inactivation) [Chu 2003]; proteinase K (inactivation) [Chu 2003]
Specific activity in Treponema denticola: 158.4 µmol/min/mg (purified enzyme) [Chu 2003]
Subunits in Treponema denticola: x * 31000, SDS-PAGE [Chu 2003]
Molecular weight in Treponema denticola: amino acid composition [Chu 2003]; amino acid sequence [Chu 2003]; 31000 Da (x * 31000, SDS-PAGE) [Chu 2003]
pH optimum in Treponema denticola: pI: 5.9 [Chu 2003]
Thermal stability in Treponema denticola: 56 °C (inactivation) [Chu 2003]
Storage in Treponema denticola: -20°C, stable [Chu 2003]
Cloning in Treponema denticola: expression in Escherichia coli [Chu 2003]
Purification in Treponema denticola: recombinant from E. coli [Chu 2003]

Protein in Allium sativum: studied in [Li 2008]; A0A0B6VSN3 [Sun 2019]
Substrates and products in Allium sativum: 5-L-glutamyl-4-nitroanilide + Met -> 4-nitroaniline + 5-L-glutamyl-Met [Li 2008]; the transpeptidase activity of BlGGT towards the acceptor substrate is evaluated using the chromophoric substrate, L-gamma-Glu-4-NA, as a gamma-glutamyl donor, quantitative measurement of release of 4-nitroaniline [Sun 2019]
Metals and ions in Allium sativum: Cu2+ (activates at 2 mM) [Sun 2019]; Fe2+ (activates at 2 mM) [Sun 2019]; Mg2+ (activates at 2 mM) [Sun 2019]; Mn2+ (activates at 2 mM) [Sun 2019]; no significant effect by Ca2+ and Zn2+ at 2 mM [Sun 2019]
Activators (+) in Allium sativum: D-glucose [Sun 2019]; L-aspartic acid [Sun 2019]; L-cysteine [Sun 2019]
Function in Allium sativum: physiological function (gamma-glutamyltranspeptidase is an organosulfur compound (GGT) and catalyzes the transfer of gamma-glutamyl groups from gamma-glutamylpeptides to other peptides, amino acids, or water) [Sun 2019]
Source tissue in Allium sativum: bulb (the activity of gamma-glutamyl transpeptidase increases during cold storage whereas it declines during warm storage. gamma-Glutamyl transpeptidase is involved in garlic greening) [Li 2008]; bulb (dormant) [Sun 2019]
Subunits in Allium sativum: x * 53000, SDS-PAGE [Sun 2019]
pH optimum in Allium sativum: 5 [Sun 2019]
pH range in Allium sativum: 4-11 (active at, inactive above, profile overview) [Sun 2019]
Temperature optimum in Allium sativum: 70 °C [Sun 2019]
Temperature range in Allium sativum: 30-80 °C (over 50% of maximal activity within this range, profile overview) [Sun 2019]
Purification in Allium sativum: native enzyme from bulbs by ammonium sulfate fractionation, hydrophobic interaction chromatography, and gel filtration [Sun 2019]
Names used in Allium sativum: gamma-glutamyl transpeptidase [Li 2008]; AsGGT1 [Sun 2019]; gamma-glutamyltranspeptidase [Sun 2019]; GGT [Sun 2019]

Protein in Lepidochelys kempii: Kemp's ridley sea-turtle [Krishna 1995]
Substrates and products in Lepidochelys kempii: (5-L-glutamyl)-peptide + acceptor + H+ -> peptide + 5-L-glutamyl amino acid (concurrent reaction: hydrolase reaction with H2O as acceptor) [Krishna 1995]; (5-L-glutamyl)-peptide + acceptor + H+ -> peptide + 5-L-glutamyl amino acid (best acceptors: free amino acids) [Krishna 1995]; (5-L-glutamyl)-peptide + acceptor + H+ -> peptide + 5-L-glutamyl amino acid (acceptor specificity, overview) [Krishna 1995]; (5-L-glutamyl)-peptide + acceptor + H+ -> peptide + 5-L-glutamyl amino acid (donor specificity, overview) [Krishna 1995]; 5-L-glutamyl-L-alanine + 5-L-glutamyl-L-alanine -> L-glutamine + 5-L-glutamyl-L-glutamyl-L-alanine (shows also hydrolase activity with this substrate) [Krishna 1995]; 5-L-glutamyl-L-lysine + acceptor -> L-lysine + 5-L-glutamyl-acceptor (shows also hydrolase activity with this substrate) [Krishna 1995]; glutathione + acceptor -> cysteinylglycine + 5-L-glutamyl-acceptor [Krishna 1995]; S-methylglutathione + acceptor -> S-methyl-L-cysteinylglycine + 5-L-glutamyl-acceptor (shows also hydrolase activity with this substrate) [Krishna 1995]
Activators (+) in Lepidochelys kempii: Maleate [Krishna 1995]
Inhibitors (-) in Lepidochelys kempii: 5,5'-dithiobis(2-nitrobenzoate) (no inhibition) [Krishna 1995]; N-ethylmaleimide (no inhibition) [Krishna 1995]; p-chloromercuribenzoate (no inhibition) [Krishna 1995]; tosyl fluoride (inhibition by tosyl fluoride only in presence of maleate) [Krishna 1995]
Specific activity in Lepidochelys kempii: 2213 µmol/min/mg (purified enzyme) [Krishna 1995]
Localisation in Lepidochelys kempii: extracellular (secretion of Rathke's gland) [Krishna 1995]
Source tissue in Lepidochelys kempii: gland (secretions of Rathke's gland) [Krishna 1995]
Subunits in Lepidochelys kempii: x * 54000 + x * 21000, SDS-PAGE [Krishna 1995]
Molecular weight in Lepidochelys kempii: 21000 Da (x * 54000 + x * 21000, SDS-PAGE) [Krishna 1995]; 54000 Da (x * 54000 + x * 21000, SDS-PAGE) [Krishna 1995]; 200000 Da (gel filtration) [Krishna 1995]
pH optimum in Lepidochelys kempii: 8.5 (assay at) [Krishna 1995]
Temperature optimum in Lepidochelys kempii: 37 °C (assay at) [Krishna 1995]
Purification in Lepidochelys kempii: from secretion [Krishna 1995]

Protein in Aspergillus nidulans: studied in [Spitzmüller 2016]
Natural substrates and products in Aspergillus nidulans: a (5-L-glutamyl)-peptide + an amino acid -> a peptide + a 5-L-glutamyl amino acid [Spitzmüller 2016]
Substrates and products in Aspergillus nidulans: gamma-L-glutamyl-L-cysteinyl-glycine + glycylglycine -> L-cysteinyl-glycine + 5-L-glutamyl-glycylglycine (GSH) [Spitzmüller 2016]; glutathione disulfide + glycylglycine -> L-Cys-Gly + 5-L-glutamyl-glycylglycine (GSSG) [Spitzmüller 2016]; L-gamma-glutamyl-4-nitroanilide + glycylglycine -> 4-nitroaniline + 5-L-glutamyl-glycyl-glycine [Spitzmüller 2016]; L-glutamine + glycylglycine -> NH3 + 5-L-glutamyl-glycylglycine [Spitzmüller 2016]; the enzyme utilizes Gln, glutathione, and less efficiently oxidized glutathione as gamma-glutamyl donors (beside of gamma-glutamyl-4-nitroanilide) and utilizes amino-acids and peptides (including Glu, Cys, Met, Gly-Gly and Cys-Gly), but not hydroxylamine, as gamma-glutamyl acceptors [Spitzmüller 2016]
KM in Aspergillus nidulans: Michaelis-Menten kinetics with L-gamma-glutamyl-4-nitroanilide as substrate, native extracellular enzyme [Spitzmüller 2016]; 0.2 mM for L-gamma-glutamyl-4-nitroanilide (pH 8.0, 37°C, native extracellular enzyme) [Spitzmüller 2016]
Function in Aspergillus nidulans: malfunction (deletion of the ggtA (AN10444) encoding a putative gammaGT decreased the gammaGT activities below to the detection limit suggesting that GgtA is the only enzyme possessing significant gammaGT activity under carbon stressed conditions in Aspergillus nidulans) [Spitzmüller 2016]; enzyme AngammaGT has little hydrolase activity (cf. EC 3.4.19.13) [Spitzmüller 2016]; physiological function (the function of this enzyme is not to degrade, but to produce, gamma-glutamyl compounds, which may be related to the utilization of extracellular peptides and amino-acids in carbon stressed cultures) [Spitzmüller 2016]
Localisation in Aspergillus nidulans: extracellular [Spitzmüller 2016]
Source tissue in Aspergillus nidulans: cell culture (carbon stressed cultures) [Spitzmüller 2016]
pH optimum in Aspergillus nidulans: 8 [Spitzmüller 2016]
pH range in Aspergillus nidulans: 7-10 (no significant activities are detected below pH 7.0 or above pH 10.0) [Spitzmüller 2016]
Temperature optimum in Aspergillus nidulans: 45 °C [Spitzmüller 2016]
Purification in Aspergillus nidulans: native extracellular enzyme partially from carbon stressed cultures [Spitzmüller 2016]
Names used in Aspergillus nidulans: AngammaGT [Spitzmüller 2016]; gamma-glutamyl transpeptidase [Spitzmüller 2016]; gammaGT [Spitzmüller 2016]

Protein in Phaseolus vulgaris: studied in [Goore 1967a, Goore 1967b]
Reaction and mechanism in Phaseolus vulgaris: a (5-L-glutamyl)-peptide + an amino acid = a peptide + a 5-L-glutamyl amino acid (mechanism) [Goore 1967a]
Substrates and products in Phaseolus vulgaris: (5-L-glutamyl)-peptide + acceptor + H+ -> peptide + 5-L-glutamyl amino acid (concurrent reaction: hydrolase reaction with H2O as acceptor) [Goore 1967a]; (5-L-glutamyl)-peptide + acceptor + H+ -> peptide + 5-L-glutamyl amino acid (concurrent reaction: autotranspeptidation with another donor molecule as acceptor) [Goore 1967a]; (5-L-glutamyl)-peptide + acceptor + H+ -> peptide + 5-L-glutamyl amino acid (donor specificity, overview) [Goore 1967a]; 5-L-glutamylaniline + 5-L-glutamylaniline => aniline + 5-L-glutamyl-5-L-glutamylaniline [Goore 1967a]; 5-L-glutamylaniline + H2O => aniline + L-glutamic acid [Goore 1967a]; 5-L-glutamylaniline + S-methyl-L-cysteine => aniline + 5-L-glutamyl-S-methyl-L-cysteine [Goore 1967a]; (5-L-glutamyl)-peptide + acceptor + H+ -> peptide + 5-L-glutamyl amino acid [Goore 1967b]
Activators (+) in Phaseolus vulgaris: carboxylic acids [Goore 1967a]; carboxylic acids (activation, e.g. sodium citrate) [Goore 1967b]
Inhibitors (-) in Phaseolus vulgaris: inhibition by diverse amino acids, overview [Goore 1967a]
Specific activity in Phaseolus vulgaris: 3.1 µmol/min/mg (purified enzyme) [Goore 1967a]
Source tissue in Phaseolus vulgaris: fruit [Goore 1967a, Goore 1967b]
Molecular weight in Phaseolus vulgaris: 180000 Da (gel filtration) [Goore 1967a]
pH optimum in Phaseolus vulgaris: pH-dependence of reaction kinetics [Goore 1967a]; 9.5 [Goore 1967a]
Temperature optimum in Phaseolus vulgaris: 37 °C (assay at) [Goore 1967a]
Stability in Phaseolus vulgaris: freezing or lyophilization inactivates purified enzyme [Goore 1967a]
Storage in Phaseolus vulgaris: 0°C, at least 3 weeks [Goore 1967a]

Protein in Bacillus subtilis 168: 168 [Minami 2003a]; ggt (P54422) [Wada 2010, Balakrishna 2014a, Calvio 2018, Lee 2017]; studied in [Ni 2017]
Natural substrates and products in Bacillus subtilis 168: (5-L-glutamyl)-peptide + an amino acid -> peptide + a 5-L-glutamyl amino acid [Balakrishna 2014a]; a (5-L-glutamyl)-peptide + an amino acid -> a peptide + a 5-L-glutamyl amino acid [Calvio 2018, Ni 2017, Lee 2017]
Substrates and products in Bacillus subtilis 168: 5-L-glutamyl-4-nitroanilide + Gly -> 4-nitroaniline + 5-L-glutamyl-Gly (37.8% of the transpeptidase activity with 5-L-glutamyl-4-nitroanilide and Gly-Gly) [Minami 2003a]; 5-L-glutamyl-4-nitroanilide + Gly-Gly -> 4-nitroaniline + 5-L-glutamyl-Gly-Gly [Minami 2003a]; 5-L-glutamyl-4-nitroanilide + H2O -> 4-nitroaniline + Glu [Minami 2003a]; 5-L-glutamyl-4-nitroanilide + L-Ala -> 4-nitroaniline + 5-L-glutamyl-L-Ala (9.1% of the transpeptidase activity with 5-L-glutamyl-4-nitroanilide and Gly-Gly) [Minami 2003a]; Gln + H2O -> Glu + NH3 [Minami 2003a]; 5-L-glutamyl-(3-carboxyl)-4-nitroanilide + glycylglycine -> 3-carboxyl-4-nitroaniline + 5-L-glutamyl-glycylglycine [Balakrishna 2014a]; 5-L-glutamyl-4-nitroanilide + glycylglycine -> 4-nitroaniline + 5-L-glutamyl-glycylglycine [Balakrishna 2014a]; (gamma-L-glutamyl)-4-nitroanilide + glycylglycine -> 4-nitroaniline + gamma-glutamylglycylglycine (chromogenic gamma-glutamyl-4-nitroanilide (GPNA) reacts as the donor substrate affording the gamma-glutamyl-enzyme intermediate through reaction with the catalytically active threonine residue at the N-terminus of the small subunit of the enzyme. In this step 4-nitroaniline (PNA) is liberated, which can be spectrophotometrically detected at 410 nm. The gamma-glutamyl-enzyme intermediate is then resolved by nucleophilic attack of the free amino group of glycylglycine, present in solution in excess amount. The transpeptidation product gamma-glutamylglycylglycine is formed and the enzyme is restored in its free state, able to start a new catalytic cycle. The reaction of the gamma-glutamyl enzyme intermediate with a nucleophile is the rate-determining step of the process, thus the rate of liberation of PNA is usually considered a measure of the rate of the transpeptidase activity) [Calvio 2018]; L-gamma-glutamyl-4-nitroanilide + glycylglycine -> 4-nitroaniline + 5-L-glutamyl-glycylglycine [Ni 2017]; L-gamma-glutamyl-4-nitroanilide + glycylglycine -> 4-nitroaniline + 5-L-glutamyl-glycylglycine (best substrate) [Lee 2017]; L-gamma-glutamyl-4-nitroanilide + L-arginine -> 4-nitroaniline + 5-L-glutamyl-L-arginine [Lee 2017]; L-gamma-glutamyl-4-nitroanilide + L-asparagine -> 4-nitroaniline + 5-L-glutamyl-L-asparagine [Lee 2017]; substrate specificity for gamma-glutamyl acceptors with L-gamma-glutamyl-4-nitroanilide as gamma-glutamyl donor, overview. No activity with L-proline and glycine [Lee 2017]

Protein in Bacillus velezensis: ggt (A7Z5E0) [Lee 2017]
Natural substrates and products in Bacillus velezensis: a (5-L-glutamyl)-peptide + an amino acid -> a peptide + a 5-L-glutamyl amino acid [Lee 2017]
Substrates and products in Bacillus velezensis: L-gamma-glutamyl-4-nitroanilide + glycylglycine -> 4-nitroaniline + 5-L-glutamyl-glycylglycine [Lee 2017]
Specific activity in Bacillus velezensis: 16.1 µmol/min/mg (purified recombinant His6-tagged enzyme, substrates L-gamma-glutamyl-4-nitroanilide and glycylglycine, pH 9.0, 40°C) [Lee 2017]
Function in Bacillus velezensis: evolution (the deduced amino acid sequence of Bacillus amyloliquefaciens BaGGT469 is almost identical to that of Bacillus amyloliquefaciens BaGGT42 with the exception of only two amino acid residues (Val349Ile and Ser383Ala)) [Lee 2017]; physiological function (gamma-glutamyltranspeptidase (GGT) catalyzes the cleavage of gamma-glutamyl compounds and the transfer of gamma-glutamyl moiety to water or to amino acid/peptide acceptors) [Lee 2017]
Localisation in Bacillus velezensis: extracellular [Lee 2017]
Post-translational modification in Bacillus velezensis: proteolytic modification (the GGT heterodimeric enzyme is generated via autocatalytic cleavage from a precursor) [Lee 2017]
Subunits in Bacillus velezensis: heterodimer [Lee 2017]
pH optimum in Bacillus velezensis: 9 (assay at) [Lee 2017]
Temperature optimum in Bacillus velezensis: 40 °C (assay at) [Lee 2017]
Cloning in Bacillus velezensis: gene BaGGT469, sequence comparisons, recombinant expression of extracellular C-terminally His6-tagged enzyme in Escherichia coli strain BL21(DE3) [Lee 2017]
Purification in Bacillus velezensis: recombinant extracellular C-terminally His6-tagged enzyme from Escherichia coli strain BL21(DE3) by nickel affinity chromatography [Lee 2017]
Names used in Bacillus velezensis: BaGGT42 [Lee 2017]; gamma-glutamyltranspeptidase [Lee 2017]; GGT [Lee 2017]; see also EC 3.4.19.13 [Lee 2017]

Protein in Bacillus sp. (in: Bacteria): studied in [Hwang 1996]
Substrates and products in Bacillus sp. (in: Bacteria): (5-L-glutamyl)-peptide + acceptor + H+ -> peptide + 5-L-glutamyl amino acid (best donor: glutamate) [Hwang 1996]; (5-L-glutamyl)-peptide + acceptor + H+ -> peptide + 5-L-glutamyl amino acid (best acceptors: free amino acids) [Hwang 1996]; (5-L-glutamyl)-peptide + acceptor + H+ -> peptide + 5-L-glutamyl amino acid (acceptor specificity, overview) [Hwang 1996]
Inhibitors (-) in Bacillus sp. (in: Bacteria): inhibition by diverse amino acids, overview [Hwang 1996]
Localisation in Bacillus sp. (in: Bacteria): extracellular (secretion into culture medium) [Hwang 1996]
Subunits in Bacillus sp. (in: Bacteria): dimer (1 * 42000 + 1 * 22000, SDS-PAGE) [Hwang 1996]
Molecular weight in Bacillus sp. (in: Bacteria): 22000 Da (1 * 42000 + 1 * 22000, SDS-PAGE) [Hwang 1996]; 42000 Da (1 * 42000 + 1 * 22000, SDS-PAGE) [Hwang 1996]; 70000 Da (gel filtration) [Hwang 1996]
pH optimum in Bacillus sp. (in: Bacteria): 7 (transpeptidation) [Hwang 1996]; 8.4 (hydrolase reaction) [Hwang 1996]
Temperature optimum in Bacillus sp. (in: Bacteria): 40 °C (hydrolase reaction) [Hwang 1996]; 50 °C (transpeptidation) [Hwang 1996]
Purification in Bacillus sp. (in: Bacteria): partial [Hwang 1996]
Renaturation in Bacillus sp. (in: Bacteria): refolding after denaturation with SDS and urea by dialysis [Hwang 1996]

Protein in Setaria cervi: studied in [Gupta 2005]
Substrates and products in Setaria cervi: 5-L-glutamyl-4-nitroanilide + Gly-Gly -> 4-nitroaniline + 5-L-glutamyl-Gly-Gly [Gupta 2005]
Inhibitors (-) in Setaria cervi: acivicin [Gupta 2005]; GSH [Gupta 2005]; GSSG [Gupta 2005]; L-Ser (in presence of borate) [Gupta 2005]
Ki in Setaria cervi: 0.28 mM for acivicin (cytosolic enzyme) [Gupta 2005]; 0.85 mM for GSSG (microsomal enzyme) [Gupta 2005]; 0.88 mM for acivicin (microsomal enzyme) [Gupta 2005]; 0.9 mM for GSSG (cytosolic enzyme) [Gupta 2005]; 1.13 mM for L-Ser (in presence of borate, microsomal enzyme) [Gupta 2005]; 1.58 mM for L-Ser (in presence of borate, microsomal enzyme) [Gupta 2005]; 3.5 mM for GSH (microsomal enzyme) [Gupta 2005]; 11 mM for GSH (cytosolic enzyme) [Gupta 2005]
Localisation in Setaria cervi: cytosol [Gupta 2005]; microsome [Gupta 2005]

Protein in Pseudomonas fluorescens: ggt_2 (Q4KIM5) (enzyme displays both glutathione hydrolase, EC 3.4.19.13, and gamma-glutamyl transpeptidase activity) [Kushwaha 2014]
Metals and ions in Pseudomonas fluorescens: Ca2+ (50 mM, 320% of initial activity) [Kushwaha 2014]; Co2+ (1 mM, 217% of initial activity) [Kushwaha 2014]; Mg2+ (50 mM, 313% of initial activity) [Kushwaha 2014]; Mn2+ (50 mM, 301% of initial activity) [Kushwaha 2014]
Inhibitors (-) in Pseudomonas fluorescens: Na+ (0.2 M, 80% residual activity) [Kushwaha 2014]
Localisation in Pseudomonas fluorescens: periplasm [Kushwaha 2014]
Post-translational modification in Pseudomonas fluorescens: proteolytic modification (protein is processed to subunits of 23000 and 40000 Da) [Kushwaha 2014]
Molecular weight in Pseudomonas fluorescens: 23000 Da (and 40000, SDS-PAGE, small and large subunit) [Kushwaha 2014]; 40000 Da (and 23000, SDS-PAGE, large and small subunit) [Kushwaha 2014]; 57330 Da (unprocessed protein, calculated) [Kushwaha 2014]
pH optimum in Pseudomonas fluorescens: 8 [Kushwaha 2014]
pH range in Pseudomonas fluorescens: 4-12 [Kushwaha 2014]
Temperature optimum in Pseudomonas fluorescens: 50 °C [Kushwaha 2014]
Temperature range in Pseudomonas fluorescens: 30-60 °C [Kushwaha 2014]
Thermal stability in Pseudomonas fluorescens: 50 °C (24 h, 50% residual activity) [Kushwaha 2014]

Protein in Vitis vinifera: A0A516F1V8 (cv. Sauvignon blanc) [Philips 2019]
Function in Vitis vinifera: physiological function (grapevine appears to contain only a single GGT gene, possessing all the key conserved residues needed for GGT activity. VvGGT3 has a proposed role in the formation of precursors of key varietal aromas in wine. These compounds are considered to be derived from the lipoxygenase/hydroperoxide lyase mediated breakdown of linolenic and linoleic C18 fatty acids to produce C6 hexanal and then its derivatives) [Philips 2019]
Expression in Vitis vinifera: up-regulated (the VvGGT3 transcript in whole berries is upregulated upon Botrytis cinerea infection as well as mechanical damage to leaf tissue. In comparison to Botrytis infection, there is only a mild about 2.0fold increase in the relative transcript abundance of VvGGT3in mechanically wounded leaves compared to the unwounded control leaves at 6 h post wounding beacoming significantly different after 12 h) [Philips 2019]
Localisation in Vitis vinifera: membrane (the functional VvGGT3 is probably associated with membrane-like structures. VvGGT3-GFP fusion protein does not localize to the vacuole in transformed Nicotiana benthamiana cells) [Philips 2019]
Source tissue in Vitis vinifera: berry (skin and pulp of mature berries, across whole berry development, VvGGT3 demonstrates a general pattern of increasing in transcript abundance) [Philips 2019]; flower [Philips 2019]; fruit [Philips 2019]; leaf [Philips 2019]; the VvGGT3 transcript is expressed in all tissues tested, i.e. roots, leaf, inflorescences, and tendril, and in the skin, pulp, and seed fractions of mature grape berries. The transcript abundance of VvGGT3 is the lowest in the tendril, followed by the root, with a 1.7 and 1.8fold increase in leaf and inflorescence compared to the tendril, respectively. Focusing on the relative VvGGT3 abundance in the skin, pulp, and seed fractions of mature grape berries, similar levels of transcript is observed in all three berry tissues, with these all being over 7fold higher than the tendril [Philips 2019]; root [Philips 2019]; seed [Philips 2019]
Cloning in Vitis vinifera: gene GGT3, Vitis vinifera appears to contain only a single GGT gene, DNA and amino acid sequence determination and analysis, sequence comparison and phylogenetic analysis, transient functional recombinant overexpression of GFP-tagged enzyme in Allium cepa cells and in Nicotiana benthamiana leaves via transformation with Agrobacterium tumefaciens strain GV3101, quantitative RT-PCR exxpression analysis [Philips 2019]
Names used in Vitis vinifera: gamma-glutamyl transferase/transpeptidase [Philips 2019]; GGT [Philips 2019]; GGT3 [Philips 2019]; VvGGT3 [Philips 2019]

Protein in Oncornavirus: studied in [Franþois 1979]
Substrates and products in Oncornavirus: (5-L-glutamyl)-peptide + acceptor + H+ -> peptide + 5-L-glutamyl amino acid [Franþois 1979]; 5-L-glutamyl-4-nitroanilide + glycine -> 4-nitroaniline + 5-L-glutamyl-glycine (19% viral enzyme) [Franþois 1979]; 5-L-glutamyl-4-nitroanilide + glycylglycine -> 4-nitroaniline + 5-L-glutamylglycylglycine [Franþois 1979]; 5-L-glutamyl-4-nitroanilide + L-methionine -> 4-nitroaniline + 5-L-glutamyl-L-methionine [Franþois 1979]; glutathione + acceptor -> cysteinylglycine + 5-L-glutamyl-acceptor [Franþois 1979]
Inhibitors (-) in Oncornavirus: alpha-ketoglutarate-5-glutamylhydrazone (strong, i.e. GSH-analogue) [Franþois 1979]; glutathione (50% inhibition at 0.375 mM) [Franþois 1979]; iodoacetamide [Franþois 1979]; L- or D-Serine/borate (L-serine/borate, not D-serine/borate) [Franþois 1979]
Ki in Oncornavirus: 0.4 mM for alpha-ketoglutarate-5-glutamylhydrazone [Franþois 1979]
Specific activity in Oncornavirus: 6-7.7 µmol/min/mg (partially purified viral enzyme) [Franþois 1979]
Localisation in Oncornavirus: membrane [Franþois 1979]
Source tissue in Oncornavirus: mammary gland (mammary cell products formed by exocytosis: mammary tumour virus) [Franþois 1979]
Temperature optimum in Oncornavirus: 37 °C (assay at) [Franþois 1979]

Protein in Histoplasma capsulatum: studied in [Zarnowski 2008]
Natural substrates and products in Histoplasma capsulatum: glutathione + amino acid -> L-cysteinylglycine + 5-L-glutamyl-amino acid (Ggt1 initiates enzymatic breakdown of GSH by cleavage of the gamma-glutamyl bond and release of cysteinylglycine. Second, the thiol group of the released dipeptide reduces ferric to ferrous iron. A combination of kinetic properties of both reactions results in efficient iron reduction over a broad pH range) [Zarnowski 2008]
Substrates and products in Histoplasma capsulatum: 5-L-glutamyl-4-nitroanilide + Gly-Gly -> 4-nitroaniline + 5-L-glutamyl-Gly-Gly [Zarnowski 2008]; 5-L-glutamyl-4-nitroanilide + H2O -> L-glutamate + 4-nitroaniline [Zarnowski 2008]
KM in Histoplasma capsulatum: 0.75 mM for 5-L-glutamyl-4-nitroanilide (hydrolysis) [Zarnowski 2008]; 0.84 mM for 5-L-glutamyl-4-nitroanilide (reaction in the presence of 20 mM glycylglycine) [Zarnowski 2008]
Post-translational modification in Histoplasma capsulatum: glycoprotein (Ggt1 occurrs as a very large glycoprotein complex) [Zarnowski 2008]
Subunits in Histoplasma capsulatum: x * 37000 + x * 50000, SDS-PAGE [Zarnowski 2008]
Molecular weight in Histoplasma capsulatum: 37000 Da (x * 37000 + x * 50000, SDS-PAGE) [Zarnowski 2008]; 50000 Da (x * 37000 + x * 50000, SDS-PAGE) [Zarnowski 2008]; 320000 Da (gel filtration) [Zarnowski 2008]
pI in Histoplasma capsulatum: 4.8 (chromatofocusing) [Zarnowski 2008]
Cloning in Histoplasma capsulatum: the enzyme is overexpressed under the control of a constitutive Histoplasma capsulatum-native promoter [Zarnowski 2008]
Names used in Histoplasma capsulatum: GGT1 [Zarnowski 2008]

Protein in Geobacillus thermodenitrificans: studied in [Castellano 2010]
Substrates and products in Geobacillus thermodenitrificans: glutathione + H2O -> L-cysteinylglycine + L-glutamate (L-glutamate is transferred to H2O, c.f. EC 3.4.19.9) [Castellano 2010]; enzyme does not show any transpeptidase activity [Castellano 2010]
Post-translational modification in Geobacillus thermodenitrificans: proteolytic modification (the enzyme is synthesized as a precursor homotetrameric protein of 60-kDa per subunit, and undergoes an internal post-translational cleavage of the 60 kDa monomer into 40- and 21-kDa shorter subunits, which are then assembled into an active heterotetramer composed of two 40- and two 21-kDa subunits) [Castellano 2010]
Variants in Geobacillus thermodenitrificans: T353A (mutation of the N-terminal residue of the 21 kDa subunit, abolishes the post-translational cleavage of the pro-enzyme, but does not completely block the hydrolytic action) [Castellano 2010]
Subunits in Geobacillus thermodenitrificans: tetramer (2 * 40000 + 2 * 21000, SDS-PAGE. The unprocessed enzyme forms an already active homotetramer, whereas the mature enzyme is a fully active compact alpha2beta2-heterotetramer) [Castellano 2010]
Molecular weight in Geobacillus thermodenitrificans: 21000 Da (2 * 40000 + 2 * 21000, SDS-PAGE. The unprocessed enzyme forms an already active homotetramer, whereas the mature enzyme is a fully active compact alpha2beta2-heterotetramer) [Castellano 2010]; 40000 Da (2 * 40000 + 2 * 21000, SDS-PAGE. The unprocessed enzyme forms an already active homotetramer, whereas the mature enzyme is a fully active compact alpha2beta2-heterotetramer) [Castellano 2010]; 103000 Da (gel filtration) [Castellano 2010]
pH optimum in Geobacillus thermodenitrificans: 7.8 [Castellano 2010]
Temperature optimum in Geobacillus thermodenitrificans: 52 °C [Castellano 2010]
Thermal stability in Geobacillus thermodenitrificans: 45 °C (24 h, 83% residual activity) [Castellano 2010]
Cloning in Geobacillus thermodenitrificans: expression in Escherichia coli [Castellano 2010]

Protein in Aspergillus oryzae: studied in [Tomita 1988]
Substrates and products in Aspergillus oryzae: (5-L-glutamyl)-peptide + acceptor + H+ -> peptide + 5-L-glutamyl amino acid (concurrent reaction: hydrolase reaction with H2O as acceptor) [Tomita 1988]; (5-L-glutamyl)-peptide + acceptor + H+ -> peptide + 5-L-glutamyl amino acid (best acceptors: free amino acids) [Tomita 1988]; (5-L-glutamyl)-peptide + acceptor + H+ -> peptide + 5-L-glutamyl amino acid (concurrent reaction: autotranspeptidation with another donor molecule as acceptor) [Tomita 1988]; 5-L-glutamyl-4-nitroanilide + glycylglycine -> 4-nitroaniline + 5-L-glutamylglycylglycine [Tomita 1988]
Inhibitors (-) in Aspergillus oryzae: phosphate [Tomita 1988]
Source tissue in Aspergillus oryzae: cell culture [Tomita 1988]; Koji culture (solid culture on wheat bran) [Tomita 1988]
pH optimum in Aspergillus oryzae: 8.5-9 [Tomita 1988]
Temperature optimum in Aspergillus oryzae: 30 °C (assay at) [Tomita 1988]

References:
[Franþois 1979] Franþois, C.; Calberg-Bacq, C.M.; Gosselin, L.; Kozma, S.; Osterrieth, P.M. Identification, partial purification and biochemical characterization of gamma-glutamyltranspeptidase present as a membrane component in skimmed milk and milk fat-globule membranes, and in mammary-tumour virus from the milk of infected mice (1979), Biochim. Biophys. Acta, 567, 106-115.
[Tomita 1988] Tomita, K.; Ito, M.; Yano, T.; Kumagai, H.; Tochikura, T. gamma-Glutamyltranspeptidase activity and the properties of the extracellular glutaminase from Aspergillus oryzae (1988), Agric. Biol. Chem., 52, 1159-1163.
[Goore 1967a] Goore, M.Y.; Thompson, J.F. gamma-Glutamyl transpeptidase from kidney bean fruit. I. Purification and mechanism of action (1967), Biochim. Biophys. Acta, 132, 15-26.
[Goore 1967b] Goore, M.Y.; Thompson, J.F. gamma-Glutamyl transpeptidase of kidney bean fruit. II. Studies on the activating effect of sodium citrate (1967), Biochim. Biophys. Acta, 132, 27-32.
[Krishna 1995] Krishna, R.G.; Chin, C.C.Q.; Weldon, P.J.; Wold, F. Characterization of gamma-glutamyl transpeptidase from the Rathke's gland secretions of Kemp's ridley sea turtles (Lepidochelys kempi) (1995), Comp. Biochem. Physiol. B, 111, 257-264.
[Hwang 1996] Hwang, S.Y.; Ryang, J.H.; Lim, W.J.; Yoo, I.D.; Oishi, K. Purification and properties of gamma-glutamyl transpeptidase from Bacillus sp. KUN-17 (1996), J. Microbiol. Biotechnol., 6, 238-244.
[Chu 2003] Chu, L.; Xu, X.; Dong, Z.; Cappelli, D.; Ebersole, J.L. Role for recombinant gamma-glutamyltransferase from Treponema denticola in glutathione metabolism (2003), Infect. Immun., 71, 335-342.
[Minami 2003a] Minami, H.; Suzuki, H.; Kumagai, H. Salt-tolerant gamma-glutamyltranspeptidase from Bacillus subtilis 168 with glutaminase activity (2003), Enzyme Microb. Technol., 32, 431-438.
[Gupta 2005] Gupta, S.; Srivastava, A.K.; Banu, N. gamma-Glutamyl transpeptidase activity in adult Setaria cervi (filarial worms) (2005), Helminthologia, 42, 57-61.
[Li 2008] Li, L.; Hu, D.; Jiang, Y.; Chen, F.; Hu, X.; Zhao, G. Relationship between gamma-glutamyl transpeptidase activity and garlic greening, as controlled by temperature (2008), J. Agric. Food Chem., 56, 941-945.
[Zarnowski 2008] Zarnowski, R.; Cooper, K.G.; Brunold, L.S.; Calaycay, J.; Woods, J.P. Histoplasma capsulatum secreted gamma-glutamyltransferase reduces iron by generating an efficient ferric reductant (2008), Mol. Microbiol., 70, 352-368.
[Castellano 2010] Castellano, I.; Merlino, A.; Rossi, M.; La Cara, F. Biochemical and structural properties of gamma-glutamyl transpeptidase from Geobacillus thermodenitrificans: An enzyme specialized in hydrolase activity (2010), Biochimie, 92, 464-474.
[Wada 2010] Wada, K.; Irie, M.; Suzuki, H.; Fukuyama, K. Crystal structure of the halotolerant gamma-glutamyltranspeptidase from Bacillus subtilis in complex with glutamate reveals a unique architecture of the solvent-exposed catalytic pocket (2010), FEBS J., 277, 1000-1009.
[Kushwaha 2014] Kushwaha, N.; Srivastava, S. Gamma-glutamyl transpeptidase from two plant growth promoting rhizosphere fluorescent pseudomonads (2014), Antonie van Leeuwenhoek, 105, 45-56.
[Balakrishna 2014a] Balakrishna, S.; Prabhune, A. Gamma-glutamyl transferases: A structural, mechanistic and physiological perspective (2014), Front. Biol., 9, 51-65.
[Spitzmüller 2016] Spitzmüller, Z.; Gonda, S.; Kiss-Szikszai, A.; Vasas, G.; Pocsi, I.; Emri, T. Characterization of extracellular gamma-glutamyl transpeptidase from Aspergillus nidulans (2016), Mycoscience, 57, 400-403 .
[Calvio 2018] Calvio, C.; Romagnuolo, F.; Vulcano, F.; Speranza, G.; Morelli, C. Data for the synthesis of oligo-gamma-glutamylglutamines as model compounds for gamma-glutamyltransferases (GGTs) and for normalization of activities of different GGTs (2018), Data Brief, 21, 576-581 .
[Sun 2019] Sun, Y.; Hu, J.; Wang, W.; Zhang, B.; Shen, Y. Characterization of gamma-glutamyltranspeptidases from dormant garlic and onion bulbs (2019), Food Sci. Nutr., 7, 499-505 .
[Philips 2019] Philips, J.; Dumin, W.; Winefield, C. Functional characterization of the grapevine gamma-glutamyl transferase/transpeptidase (E.C. 2.3.2.2) gene family reveals a single functional gene whose encoded protein product is not located in either the vacuole or apoplast (2019), Front. Plant Sci., 10, 1402 .
[Ni 2017] Ni, F.; Zhang, F.; Yao, Z.; Ye, L.; Sun, Y.; Wang, H.; Zhou, Z.; Zhu, B. Improving the catalytic properties and stability of immobilized gamma-glutamyltranspeptidase by post-immobilization with PharmalyteMT 8-10.5 (2017), Int. J. Biol. Macromol., 105, 1581-1586 .
[Lee 2017] Lee, J.; Lee, J.; Nam, G.; Son, B.; Jang, M.; Lee, S.; Hurh, B.; Kim, T. Heterologous expression and enzymatic characterization of gamma-glutamyltranspeptidase from Bacillus amyloliquefaciens (2017), J. Microbiol., 55, 147-152 .